apigeninidin 5-O-glucoside biosynthesis

Source: MetaCyc pathway diagram

Processes:
1. NADPH + H+ + (2S)-naringenin => NADP+ + apiforol
   catalysed by: flavanone 4-reductase (inhibited by p-chloromercuribenzoate); dihydroflavonol 4-reductase/flavanone 4-reductase (inhibited by o-phenanthroline, p-hydroxymercuribenzoate); dihydroflavonol 4-reductase/flavanone 4-reductase; dihydroflavonol 4-reductase/flavanone 4-reductase (inhibited by p-hydroxymercuribenzoate, o-phenanthroline)
2. O2 + apiforol + 2-oxoglutarate => CO2 + succinate + 2 H2O + apigeninidin
3. UDP-α-D-glucose + apigeninidin => H+ + UDP + apigeninidin 5-O-glucoside
   catalysed by: 3-deoxyanthocyanidin 5-O-glucosyltransferase

Identifier: PWY-7253
